Data on one enzyme class from the literature (BRENDA)
Natural substrates and products in Escherichia coli: acetyl-CoA + dTDP-4-amino-4,6-dideoxy-alpha-D-glucose -> CoA + dTDP-4-acetamido-4,6-dideoxy-alpha-D-glucose [Wang 2007]
Substrates and products in Escherichia coli: acetyl-CoA + dTDP-4-amino-4,6-dideoxy-alpha-D-glucose -> CoA + dTDP-4-acetamido-4,6-dideoxy-alpha-D-glucose (product: product identificatin by capillary electrophoresis, electrospray, ionization-mass spectrometry, and NMR spectroscopy, overview) [Wang 2007]
Cofactors in Escherichia coli: acetyl-CoA [Wang 2007]
Metals and ions in Escherichia coli: no effect by presence of Mg2+, Ca2+, Mn2+, and Co2+or EDTA on enzyne activity, the enzyme is divalent cation-independent [Wang 2007]
Inhibitors (-) in Escherichia coli: Fe2+ (96% inhibition at 5 mM) [Wang 2007]
KM in Escherichia coli: 0.142 mM for dTDP-4-amino-4,6-dideoxy-alpha-D-glucose (pH 7.4, 37°C, recombinant His-tagged enzyme) [Wang 2007]; 0.554 mM for acetyl-CoA (pH 7.4, 37°C, recombinant His-tagged enzyme) [Wang 2007]
kcat in Escherichia coli: 21.6 s-1 for acetyl-CoA (pH 7.4, 37°C, recombinant His-tagged enzyme) [Wang 2007]; 155.3 s-1 for dTDP-4-amino-4,6-dideoxy-alpha-D-glucose (pH 7.4, 37°C, recombinant His-tagged enzyme) [Wang 2007]
Function in Escherichia coli: metabolism (dTDP-D-Qui4N is synthesized from alpha-D-glucose-1-phosphate in three reaction steps catalyzed by glucose-1-phosphate thymidyltransferase (RmlA), dTDP-D-glucose 4,6-dehydratase (RmlB), and dTDP-4-keto-6-deoxy-D-glucose aminotransferase (VioA). An additional acetyltransferase (VioB) catalyzes the conversion of dTDP-D-Qui4N into dTDP-D-Qui4NAc, biosynthetic pathway, overview) [Wang 2007]; physiological function (the O antigens of Escherichia coli O7 contains 4-acetamido-4,6-dideoxy-D-glucose, i.e. D-Qui4NAc) [Wang 2007]
Subunits in Escherichia coli: x * 27100, recombinant His-tagged enzyme, SDS-PAGE [Wang 2007]
Molecular weight in Escherichia coli: 27100 Da (x * 27100, recombinant His-tagged enzyme, SDS-PAGE) [Wang 2007]
pH optimum in Escherichia coli: 7.4 (assay at) [Wang 2007]
Temperature optimum in Escherichia coli: 37 °C (assay at) [Wang 2007]
Temperature range in Escherichia coli: 4-65 °C (activity range, complete substrate conversion at 25-50°C) [Wang 2007]
Cloning in Escherichia coli: from strain G1112, DNA and amino acid sequence determination and analysis, overexpression of the His-tagged enzyme in Escherichia coli strain BL21(DE3) [Wang 2007]
Purification in Escherichia coli: recombinant His-tagged enzyme from Escherichia coli strain BL21(DE3) by nickel affinity chromatography [Wang 2007]
Application in Escherichia coli: drug development (the enzyme might be a valuable source for the production of dTDP-D-Qui4N and dTDP-D-Qui4NAc, which are potentially useful in the pharmaceutical industry for drug development) [Wang 2007]
Natural substrates and products in Shigella dysenteriae: acetyl-CoA + dTDP-4-amino-4,6-dideoxy-alpha-D-glucose -> CoA + dTDP-4-acetamido-4,6-dideoxy-alpha-D-glucose [Wang 2007]
Substrates and products in Shigella dysenteriae: acetyl-CoA + dTDP-4-amino-4,6-dideoxy-alpha-D-glucose -> CoA + dTDP-4-acetamido-4,6-dideoxy-alpha-D-glucose (product: product identification by capillary electrophoresis, electrospray, ionization-mass spectrometry, and NMR spectroscopy, overview) [Wang 2007]
Cofactors in Shigella dysenteriae: acetyl-CoA [Wang 2007]
Function in Shigella dysenteriae: metabolism (dTDP-D-Qui4N is synthesized from alpha-D-glucose-1-phosphate in three reaction steps catalyzed by glucose-1-phosphate thymidyltransferase (RmlA), dTDP-D-glucose 4,6-dehydratase (RmlB), and dTDP-4-keto-6-deoxy-D-glucose aminotransferase (VioA). An additional acetyltransferase (VioB) catalyzes the conversion of dTDP-D-Qui4N into dTDP-D-Qui4NAc, biosynthetic pathway, overview) [Wang 2007]; physiological function (the O antigens of Shigella dysenteriae type 7 contains 4-(N-acetylglycyl)amino-4,6-dideoxy-D-glucose, i.e. D-Qui4NGlyAc) [Wang 2007]
pH optimum in Shigella dysenteriae: 7.4 (assay at) [Wang 2007]
Temperature optimum in Shigella dysenteriae: 37 °C (assay at) [Wang 2007]
Cloning in Shigella dysenteriae: DNA and amino acid sequence determination and analysis [Wang 2007]
Application in Shigella dysenteriae: drug development (the enzyme might be a valuable source for the production of dTDP-D-Qui4N and dTDP-D-Qui4NAc, which are potentially useful in the pharmaceutical industry for drug development) [Wang 2007]
Natural substrates and products in Pseudomonas syringae: acetyl-CoA + dTDP-4-amino-4,6-dideoxy-alpha-D-glucose -> CoA + dTDP-4-acetamido-4,6-dideoxy-alpha-D-glucose [Nguyen 2009]
Substrates and products in Pseudomonas syringae: acetyl-CoA + dTDP-4-amino-4,6-dideoxy-alpha-D-glucose -> CoA + dTDP-4-acetamido-4,6-dideoxy-alpha-D-glucose (i.e. dTDP-viosamine; product: i.e. dTDP-N-acetylviosamine) [Nguyen 2009]
Cofactors in Pseudomonas syringae: acetyl-CoA [Nguyen 2009]
Function in Pseudomonas syringae: a vioB deletion mutant shows affected swimming and swarming motilities, adhesion ability, and virulence, phenotype, overview. Flagellins from DELTAvioA, DELTAvioB, and DELTAvioT mutants contain no viosamine residues but rhamnose chains of mixed lengths [Nguyen 2009]; physiological function (glycosylation of Xagellin contributes to swimming and swarming motilities, adhesion ability, and consequently virulence with glycan structure at position Ser 201 harboring two L-rhamnoses and one modified 4-amino-4,6-dideoxyglucose, i.e. viosamine. Genes vioA, vioB, and vioT are essential for glycosylation of flagellin, and accordingly are required for bacterial virulence, e.g. on Nicotiana tabacum) [Nguyen 2009]
Variants in Pseudomonas syringae: construction of a DELTAvioB deletion mutant strain [Nguyen 2009]
Cloning in Pseudomonas syringae: gene vioB, DNA and amino acid sequence determination and analysis [Nguyen 2009]
Natural substrates and products in Escherichia coli O7: acetyl-CoA + dTDP-4-amino-4,6-dideoxy-alpha-D-glucose -> CoA + dTDP-4-acetamido-4,6-dideoxy-alpha-D-glucose [Wang 2007]
Substrates and products in Escherichia coli O7: acetyl-CoA + dTDP-4-amino-4,6-dideoxy-alpha-D-glucose -> CoA + dTDP-4-acetamido-4,6-dideoxy-alpha-D-glucose (product: product identificatin by capillary electrophoresis, electrospray, ionization-mass spectrometry, and NMR spectroscopy, overview) [Wang 2007]
Natural substrates and products in Pseudomonas syringae 6605: acetyl-CoA + dTDP-4-amino-4,6-dideoxy-alpha-D-glucose -> CoA + dTDP-4-acetamido-4,6-dideoxy-alpha-D-glucose [Nguyen 2009]
Substrates and products in Pseudomonas syringae 6605: acetyl-CoA + dTDP-4-amino-4,6-dideoxy-alpha-D-glucose -> CoA + dTDP-4-acetamido-4,6-dideoxy-alpha-D-glucose (i.e. dTDP-viosamine; product: i.e. dTDP-N-acetylviosamine) [Nguyen 2009]

Enzyme: EC 2.3.1.209: dTDP-4-amino-4,6-dideoxy-D-glucose acyltransferase.
Synonyms: dTDP-viosamine acetyltransferase, VioB
MetaCyc pathways: dTDP-N-acetylviosamine biosynthesis
Protein in Escherichia coli: vioB (Q9XCW3) (O7 type strain) [Wang 2007]
Protein in Shigella dysenteriae: serotype 7 type strain, gene vioB [Wang 2007]
Names used in Shigella dysenteriae: VioB [Wang 2007]
Protein in Pseudomonas syringae: vioB (C4B8D3) (pv. tabaci, gene vioB) [Nguyen 2009]
Names used in Pseudomonas syringae: dTDP-viosamine acetyltransferase [Nguyen 2009]; VioB [Nguyen 2009]
Protein in Escherichia coli O7: vioB (Q9XCW3) (O7 type strain) [Wang 2007]
Protein in Pseudomonas syringae 6605: vioB (C4B8D3) (pv. tabaci, gene vioB) [Nguyen 2009]

References:
[Wang 2007] Wang, Y.; Xu, Y.; Perepelov, A.V.; Qi, Y.; Knirel, Y.A.; Wang, L.; Feng, L. Biochemical characterization of dTDP-D-Qui4N and dTDP-D-Qui4NAc biosynthetic pathways in Shigella dysenteriae type 7 and Escherichia coli O7 (2007), J. Bacteriol., 189, 8626-8635.
[Nguyen 2009] Nguyen, L.C.; Yamamoto, M.; Ohnishi-Kameyama, M.; Andi, S.; Taguchi, F.; Iwaki, M.; Yoshida, M.; Ishii, T.; Konishi, T.; Tsunemi, K.; Ichinose, Y. Genetic analysis of genes involved in synthesis of modified 4-amino-4,6-dideoxyglucose in flagellin of Pseudomonas syringae pv. tabaci (2009), Mol. Genet. Genomics, 282, 595-605.